Relations of Homo sapiens ADSL in PathBank, through Pathway Commons
Pathway Commons derived these pairs by rule from the database's reactions. Any PMIDs belong to those reactions, and may not test the pair.

ADSL catalyses a step that follows the step catalysed by AARS1; AARS2; ACSS1; ACSS2; CARS1; EARS2; ENPP1; EPRS1; FAH; FARSA; FARSB; GARS1; HARS1; HARS2; IARS1; KARS1; LARS1; MARS1; NADSYN1; QARS1; RARS1; RARS2; SARS1; SEPHS2; TARS1.
ADSL catalyses a step that follows the step catalysed by TPK1; VARS1; WARS1; WARS2; YARS1.
ADSL catalyses a step that precedes the step catalysed by ENPP1; EPRS1; SEPHS2.